Curated chemical-gene interactions, Comparative Toxicogenomics Database
Organism: Sus scrofa

The compound results in decreased expression of protein:
- ESR1 (PMID 22443950)

Interactions in context:
- the compound inhibits the reaction [S-Nitrosoglutathione results in increased expression of HIF1A protein] (PMID 11514583)
- the compound inhibits the reaction [TNF protein results in increased expression of HIF1A protein] (PMID 11514583)
- the compound inhibits the reaction [SLCO1A2 protein results in increased uptake of Chlortetracycline] (PMID 31287969)
- the compound inhibits the reaction [SLCO1A2 protein results in increased uptake of estrone sulfate] (PMID 31287969)
- the compound inhibits the reaction [SLCO1A2 protein results in increased uptake of Penicillins] (PMID 31287969)
- the compound inhibits the reaction [SLCO1A2 protein results in increased uptake of Taurocholic Acid] (PMID 31287969)

Compound: Genistein (MeSH D019833)
